Co-Production of Isoprene and Lactate by Engineered Escherichia coli in Microaerobic Conditions
Co-Production of Isoprene and Lactate by Engineered Escherichia coli in Microaerobic Conditions. Tao Cheng, et al. Molecules. 2021 Dec;26(23):7173. PMC8659262, F1

The metabolic pathway and strain information for the co-production of isoprene and lactate: (A) Mevalonate (MVA) is produced by the upstream fermentation from glucose; isoprene and lactate are co-produced by the downstream fermentation from MVA and glucose substrates. (B) Construction of the co-production strains carrying the downstream genes of the MVA pathway and deleting the genes of ackA and adhE. Enzymes involved in this pathway—MvaE: acetyl-CoA acetyltransferase/HMG-CoA reductase; MvaS: HMG-CoA synthase; MVK: mevalonate kinase; PMK: phosphomevalonate kinase; MVD: mevalonate pyrophosphate decarboxylase; IDI: IPP isomerase; IspS: isoprene synthase; aceEF: pyruvate dehydrogenase; lpd: lipoamide dehydrogenase; adhE: alcohol/aldehyde dehydrogenase; pta: phosphate acetyltransferase; ackA: acetate kinase. Pathway intermediates—A-CoA: acetyl-CoA; AA-CoA: acetoacetyl-CoA; HMG-CoA: 3-hydroxy-3-methylglutaryl-CoA; Mev-P: mevalonate 5-phosphate; Mev-PP: mevalonate 5-diphosphate; IPP: isopentenyl pyrophosphate; DMAPP: dimethylallyl diphosphate; PEP: phosphoenolpyruvate; Acetyl-p: acetyl phosphate; NADH: nicotinamide adenine dinucleotide; NAD: nicotinamide adenine dinucleotide; ATP: adenosine triphosphate: ADP: adenosine diphosphate; pTrc: Trc promoter; pT7: T7 promoter.

Automatic matches of the figure's words to Homo sapiens gene names (unchecked): MVK, MVD, KLHL27
